MNXR164290: glucuronosyltransferase

Reaction: C8-beta-glucuronosyl-bilirubin-IX alpha + UDP-alpha-D-glucuronate = UDP + bilirubin IXalpha bis-beta-D-glucuronoside
Mass and charge balanced.
EC numbers: 2.4.1.17 (glucuronosyltransferase)

The same reaction in each source database:
- MetaCyc RXN-19360: UDP-alpha-D-glucuronate + C8-beta-glucuronosyl-bilirubin-IX alpha => UDP + bis(beta-glucosyluronate)bilirubin-IX alpha
- ModelSEED rxn44754: H+ + UDPglucuronate + C8-beta-glucuronosyl-bilirubin-IX alpha = UDP + Bilirubin-bisglucuronoside
